raiser
Rattus norvegicus, Comparative Toxicogenomics Database, MeSH C077976

Raiser results in decreased expression of mRNA:
- mt-Atp6, Gpx1, Sod2 (PMID 35605323)

Raiser results in increased expression of mRNA:
- G6pd, Pkm (PMID 35605323)

Raiser results in increased phosphorylation of protein:
- Mapk1, Mapk3 (PMID 29248592)

Interactions in context:
- raiser results in decreased expression of and results in decreased phosphorylation of AKT1 protein (PMID 35605323)
- 1,2-bis(2-aminophenoxy)ethane N,N,N',N'-tetraacetic acid acetoxymethyl ester inhibits the reaction [raiser results in increased phosphorylation of MAPK1 protein] (PMID 29248592)
- Acetylcysteine inhibits the reaction [raiser results in increased phosphorylation of MAPK1 protein] (PMID 29248592)
- U 0126 inhibits the reaction [raiser results in increased phosphorylation of MAPK1 protein] (PMID 29248592)
- 1,2-bis(2-aminophenoxy)ethane N,N,N',N'-tetraacetic acid acetoxymethyl ester inhibits the reaction [raiser results in increased phosphorylation of MAPK3 protein] (PMID 29248592)
- Acetylcysteine inhibits the reaction [raiser results in increased phosphorylation of MAPK3 protein] (PMID 29248592)
- U 0126 inhibits the reaction [raiser results in increased phosphorylation of MAPK3 protein] (PMID 29248592)
- raiser results in decreased expression of and results in decreased phosphorylation of SOD2 protein (PMID 35605323)

Effects on cell and tissue processes:
- raiser results in increased ADP biosynthetic process, in Liver, Fibroblasts, Cell Line (PMID 35605323)
- raiser results in increased AMP biosynthetic process, in Liver, Fibroblasts, Cell Line (PMID 35605323)
- 1,2-bis(2-aminophenoxy)ethane N,N,N',N'-tetraacetic acid acetoxymethyl ester inhibits the reaction [raiser results in increased apoptotic process], in Testis, Sertoli Cells, Cells, Cultured (PMID 29248592)
- Acetylcysteine inhibits the reaction [raiser results in increased apoptotic process], in Testis, Sertoli Cells, Cells, Cultured (PMID 29248592)
- raiser results in increased apoptotic process, in Testis, Sertoli Cells, Cells, Cultured (PMID 29248592)
- U 0126 inhibits the reaction [raiser results in increased apoptotic process], in Testis, Sertoli Cells, Cells, Cultured (PMID 29248592)
- raiser results in decreased cell growth, in Testis, Sertoli Cells, Cells, Cultured (PMID 29248592)
- [raiser affects mitochondrial permeability transition pore complex] which results in decreased cell redox homeostasis, in Liver, Fibroblasts, Cell Line (PMID 35605323)
- raiser results in decreased cell redox homeostasis, in Liver, Fibroblasts, Cell Line (PMID 35605323)
- 1,2-bis(2-aminophenoxy)ethane N,N,N',N'-tetraacetic acid acetoxymethyl ester inhibits the reaction [raiser affects cellular calcium ion homeostasis], in Testis, Sertoli Cells, Cells, Cultured (PMID 29248592)
- Acetylcysteine inhibits the reaction [raiser affects cellular calcium ion homeostasis], in Testis, Sertoli Cells, Cells, Cultured (PMID 29248592)
- raiser affects cellular calcium ion homeostasis, in Testis, Sertoli Cells, Cells, Cultured (PMID 29248592)
- Thapsigargin inhibits the reaction [raiser affects cellular calcium ion homeostasis], in Testis, Sertoli Cells, Cells, Cultured (PMID 29248592)
- raiser affects mitochondrial permeability transition pore complex, in Liver, Fibroblasts, Cell Line (PMID 35605323)
- [raiser affects mitochondrial permeability transition pore complex] which results in increased positive regulation of reactive oxygen species biosynthetic process, in Liver, Fibroblasts, Cell Line (PMID 35605323)
- raiser results in increased negative regulation of ATP biosynthetic process, in Liver, Fibroblasts, Cell Line (PMID 35605323)
- raiser results in increased positive regulation of glycolytic process, in Liver, Fibroblasts, Cell Line (PMID 35605323)
- raiser results in increased positive regulation of reactive oxygen species biosynthetic process, in Liver, Fibroblasts, Cell Line (PMID 35605323)
- Acetylcysteine inhibits the reaction [raiser results in increased reactive oxygen species biosynthetic process], in Testis, Sertoli Cells, Cells, Cultured (PMID 29248592)
- raiser results in increased reactive oxygen species biosynthetic process, in Testis, Sertoli Cells, Cells, Cultured (PMID 29248592)
